Disease: endometrial cancer
Species: Mus musculus
Database: PhosphoSitePlus disease-associated sites

Proteins with increased modification (2):
- Akt1 (Akt serine/threonine kinase 1): S473-p increased; PMID 16585156
- Esr1 (estrogen receptor 1 (alpha)): S171-p increased; PMID 16585156
